Relations of Homo sapiens TBX21 in NCI Pathway Interaction Database, through Pathway Commons
Pathway Commons derived these pairs by rule from the database's reactions. Any PMIDs belong to those reactions, and may not test the pair.

TBX21 controls expression of IFNG [PMID 2504877, 7737303, 8623163, 8700209, 9558063, 10229825 and 7 more].